ELG1 (SGD:S000005670)
GO-CAM causal activity model. Organism: Saccharomyces cerevisiae S288C.

Annotated activities:
- ELG1 has chromatin binding [direct assay: PMID 18482875]
- ELG1 acts in DNA replication [mutant phenotype: PMID 23499004]
- ELG1 acts in mitotic DNA damage checkpoint signaling [mutant phenotype: PMID 40985265]
- ELG1 acts in heterochromatin formation (happens during S phase) [mutant phenotype: PMID 29440488]
- ELG1 acts in mitotic sister chromatid cohesion [mutant phenotype: PMID 19430531]
- ELG1 acts in transposable element silencing [mutant phenotype: PMID 11779788]
- ELG1 acts in DNA-templated DNA replication [mutant phenotype: PMID 12912927]
- ELG1 acts in double-strand break repair via homologous recombination [mutant phenotype: PMID 17170004]
Other statements:
- ELG1 (located in cytoplasm) [high throughput direct assay: PMID 14562095]
- ELG1 (located in mitochondrion) [high throughput direct assay: PMID 16823961]
- ELG1 (located in nucleus) [high throughput direct assay: PMID 14562095]
- ELG1 (part of Elg1 RFC-like complex) [physical interaction: PMID 12909721]